Pathway figure: Involvement of mitochondrial dysfunction and neuroinflammation in the development of neurodegenerative diseases
Paper: The Role of Mitochondria in Inflammation: From Cancer to Neurodegenerative Disorders. Sonia Missiroli, et al. J Clin Med. 2020 Mar;9(3):740. PMC7141240, Figure 2
Automatic matches of the figure's words to Homo sapiens gene names (unchecked): NLRP3, TNF, IL18

Caption: Involvement of mitochondrial dysfunction and neuroinflammation in the development of neurodegenerative diseases. DAMPs or extrinsic/intrinsic factors activate microglia that lead to ROS production and proinflammatory cytokines release that in turn alter neuronal functions and induce cell death. This creates a vicious cycle that favors mtDNA and DAMP production, activating the NLRP3 inflammasome. Selective NLRP3 inhibitors, antioxidants, specific inhibitors that block the necroptotic pathway, anti-TNFα, NSAIDs and plant derivatives can prevent this mechanism. DAMPs: damage-associated molecular patterns; NLRP3: NOD-, LRR- and pyrin domain-containing 3; NSAID: nonsteroidal anti-inflammatory drugs; mtDNA: mitochondrial DNA; ROS: reactive oxygen species.
